pgs-1, Protein PGS-1 (Caenorhabditis elegans)
=============================================

Lipid-related gene in the LIPID MAPS Proteome Database (LMP007907). Gene ID 171594. UniProt Q9BL79.

Synonyms: CELE_Y48G1C.4
GO function: CDP-diacylglycerol-glycerol-3-phosphate 3-phosphatidyltransferase activity (ISS)
GO process: phosphatidylglycerol biosynthetic process (ISS); regulation of cell proliferation (IMP); regulation of mitochondrial membrane potential (IMP)
GO component: mitochondrion (ISS)
Domains: Phospholipase D, phosphatidylserine synthase type; Phospholipase D-like domain; Phospholipase D/Transphosphatidylase